# SLC30A10
Type: protein
Organism: Homo sapiens
Identifier: Q6XR72
Protein name: Calcium/manganese antiporter SLC30A10

Targets:
- SLC30A10 is a component of ZNT2-ZNT10 proton-coupled zinc antiporter complex (complex). PMID 29048339
- SLC30A10 is a component of ZNT3-ZNT10 proton-coupled zinc antiporter complex (complex). PMID 29048339
- SLC30A10 is a component of ZNT4-ZNT10 proton-coupled zinc antiporter complex (complex). PMID 29048339